COL5A1
Organism: Homo sapiens
Identifier: P20908
Protein name: Collagen alpha-1(V) chain

Regulation collected from pathway and interaction resources:
- BMP1 (Bone morphogenetic protein 1) activates COL5A1 [HPRD, HPRD-phos, SIGNOR; PMID 11741999]
- Signalling regulators without a cited paper, each activates COL5A1: TP63 [Wang]
- AR (Androgen receptor) regulates transcription of COL5A1 [HTRIdb; PMID 20610535]
- SP1 (Transcription factor Sp1) induces transcription of COL5A1 [HTRI, HTRIdb, DoRothEA confidence D; PMID 7646438]
- hsa-miR-145 targets the mRNA of COL5A1 [miRTarBase; PMID 23108408]
- hsa-miR-29b targets the mRNA of COL5A1 [miRTarBase; PMID 35530352]
- Cleavage at Asp1594 by BMP1 [HPRD; PMID 11741999]
- Binding partners, no direction known: MMP2 [HINT, IntAct; PMID 20979576, 33961781]

Intercellular roles and location: ecm, extracellular, intracellular, secreted